Organism: Arabidopsis thaliana
Source: PlantGSEA

Genes (66):
CYP71B28, CYP71B25, CYP71A18, CYP71B10, CYP81D8, CYP81F3, CYP71B4, CYP98A9, CYP81F4, CYP71B17, CYP78A7, CYP71B11, CYP71A16, BT2, CYP705A2, PAD3, CYP91A2, CYP86B1, CYP71B14, CYP71A12, CYP71B23, CYP86A1, CYP71B30P, CYP71B31, CYP77A4,
CYP86A4, CYP71B13, CYP71B19, CYP71B35, CYP81D2, CYP71A15, CYP81D1, CYP71A20, AT1G24735, C4H, CYP71B21, CYP81F2, CYP94D2, CYP81D3, CYP71B5, CYP81H1, CYP78A5, CYP76G1, CCoAOMT1, CYP71B12, CYP71B16, CYP78A8, CYP71A14, CYP71B22, CYP77B1,
CYP96A4, CYP71B36, CYP77A9, CYP71B38, CYP71B26, CYP98A3, CYP71B24, CYP98A8, CYP81D5, CYP705A3, CYP71A19, CYP71B29, CYP81D4, CYP82C4, CYP71B3, CYP71B34

Stilbenoid, diarylheptanoid and gingerol biosynthesis

Gene set: KEGG_STILBENOID_DIARYLHEPTANOID_AND_GINGEROL_BIOSYNTHESIS
Stilbenoids are a group of phenolic compounds, biosynthetically interrelated through their common origin from a C6-C2-C6 intermediate, such as resveratol found in grapes. Stilbenoids can also exist as glycosides (e.g., piceid). Combretastatins are potentially useful stilbenoid natural products with known antitumor activity. Diarylheptanoid is a compound group having phenyl rings at 1,7 positions of n-heptane (C6-C7-C6), such as curcumin found in the ginger family. [6]-Gingerol is a major active component of ginger and has diverse pharmacologic effects.
Authors: Liming Lai and Xijin Ge
Collection: KEGG
